# N-Acetyl-D-glucosamine
KEGG compound C00140
Also called: N-Acetylchitosamine; 2-Acetamido-2-deoxy-D-glucose; GlcNAc

Properties:
Formula: C8H15NO6
Exact mass: 221.0899
Mol weight: 221.21

Reactions:
Chitobiose + H2O <=> 2 N-Acetyl-D-glucosamine (R00022, EC 3.2.1.52)
N-Acetyl-D-glucosamine + H2O <=> D-Glucosamine + Acetate (R01200, EC 3.5.1.33)
ATP + N-Acetyl-D-glucosamine <=> ADP + N-Acetyl-D-glucosamine 6-phosphate (R01201, EC 2.7.1.59)
N-Acetyl-D-glucosamine + Oxygen + H2O <=> N-Acetyl-D-glucosaminate + Hydrogen peroxide (R01203, EC 1.1.3.29)
Acetyl-CoA + D-Glucosamine <=> CoA + N-Acetyl-D-glucosamine (R01204, EC 2.3.1.3)
UDP-alpha-D-galactose + N-Acetyl-D-glucosamine <=> UDP + N-Acetyllactosamine (R01205, EC 2.4.1.90)
Chitin + H2O <=> N-Acetyl-D-glucosamine + Chitin (R01206, EC 3.2.1.14, 3.2.1.231)
N-Acetyl-D-glucosamine <=> N-Acetyl-D-mannosamine (R01207, EC 5.1.3.8)
N4-(Acetyl-beta-D-glucosaminyl)asparagine + H2O <=> N-Acetyl-D-glucosamine + L-Asparagine (R01266, EC 3.2.2.11)
Glycoprotein N-acetyl-D-glucosaminyl-phospho-D-mannose + H2O <=> N-Acetyl-D-glucosamine + Glycoprotein phospho-D-mannose (R04373, EC 3.1.4.45)
Protein N(pi)-phospho-L-histidine + N-Acetyl-D-glucosamine <=> Protein histidine + N-Acetyl-D-glucosamine 6-phosphate (R05199, EC 2.7.1.193)
Lacto-N-biose + Orthophosphate <=> alpha-D-Galactose 1-phosphate + N-Acetyl-D-glucosamine (R05326, EC 2.4.1.211)
UDP-D-galactose + N-Acetyl-D-glucosamine <=> N-Acetyllactosamine + UDP (R06055, EC 2.4.1.90)
Lacto-N-biose + Orthophosphate <=> alpha-D-Galactose 1-phosphate + N-Acetyl-D-glucosamine (R06057, EC 2.4.1.211)
beta-1,4-Poly-N-acetyl-D-glucosamine(n+1) + H2O <=> N-Acetyl-D-glucosamine + beta-1,4-Poly-N-acetyl-D-glucosamine(n) (R06081, EC 3.2.1.14)
Chitobiose + H2O <=> 2 N-Acetyl-D-glucosamine (R06141, EC 3.2.1.52)
G13074 + H2O <=> G01391 + N-Acetyl-D-glucosamine (R07809, EC 3.2.1.52)
G13038 + H2O <=> G13039 + N-Acetyl-D-glucosamine (R07816, EC 3.2.1.50)
N-Acetyl-D-glucosamine + ATP <=> N-Acetyl-alpha-D-glucosamine 1-phosphate + ADP (R08968, EC 2.7.1.162, 2.7.1.-)
G13057 + H2O <=> N-Acetyl-D-glucosamine + G13058 (R09323, EC 3.2.1.52)
[Protein]-3-O-(N-acetyl-D-glucosaminyl)-L-serine + H2O <=> [Protein]-L-serine + N-Acetyl-D-glucosamine (R09672, EC 3.2.1.169)
[Protein]-3-O-(N-acetyl-D-glucosaminyl)-L-threonine + H2O <=> [Protein]-L-threonine + N-Acetyl-D-glucosamine (R09673, EC 3.2.1.169)
Chitobiose + Orthophosphate <=> N-Acetyl-D-glucosamine + N-Acetyl-alpha-D-glucosamine 1-phosphate (R09942, EC 2.4.1.280)
beta-D-Mannosyl-1,4-N-acetyl-D-glucosamine + Orthophosphate <=> N-Acetyl-D-glucosamine + D-Mannose 1-phosphate (R10829, EC 2.4.1.320)
G00711 + H2O <=> G10008 + N-Acetyl-D-glucosamine (R10831, EC 3.2.1.52)
G13056 + H2O <=> N-Acetyl-D-glucosamine + G10665 (R11316, EC 3.2.1.52)
G05477 + H2O <=> G10920 + N-Acetyl-D-glucosamine (R11317, EC 3.2.1.52)
N-Acetyl-D-glucosamine + Oxygen <=> N-Acetyl-D-glucosamino-1,5-lactone + Hydrogen peroxide (R12973, EC 1.1.3.29)

Pathways:
Amino sugar and nucleotide sugar metabolism (map00520)
Metabolic pathways (map01100)
Biosynthesis of nucleotide sugars (map01250)
ABC transporters (map02010)
Phosphotransferase system (PTS) (map02060)

Modules:
UDP-GlcNAc biosynthesis, GlcNAc => UDP-GlcNAc (M01003)

Networks:
Lysosome biogenesis (nt06550)
Lysosome (nt06551)

Classification:
Compounds with biological roles > Carbohydrates > Monosaccharides > Amino sugars
Nucleotide sugars [br08020.html] > Monosaccharides vs nucleotides

Cross-references:
CAS: 7512-17-6
PubChem: 3440
ChEBI: 506227
PDB-CCD: NAG[PDBj] NDG[PDBj]
J-GLOBAL: J81.413J
